Possible Homo sapiens genes, matched automatically to the figure's text: TRAF3, FADD, CFLAR

Caption: The binding of TRAIL to TRAILR2 may induce the apoptosis of osteoclast. Increased c-FLIP levels may decrease the apoptosis of Osteoclast. The osteoclast apoptosis signal transduced by TRAIL/TRAILR2 was transformed to activate NF-κB. A key step in downstream signaling of RANKL/RANK is binding of TRAFs to RANK. Stimulation of RANK also results in strong NF-κB activation. NF-κB1(p50) is an important signal for osteoclast development and osteoclast function.
Paper: Pathway-Based Association Analyses Identified TRAIL Pathway for Osteoporotic Fractures. Yin-Ping Zhang, et al. PLoS One. 2011;6(7):e21835. PMC3132733, F1
Pathway figure: Pathway-Based Association Analyses Identified TRAIL Pathway for Osteoporotic Fractures
